Compound: Nogalonate
KEGG compound C12416
Also called: Nogalonic acid

## Properties
Formula: C20H14O8
Exact mass: 382.0689
Mol weight: 382.32

## Reactions
Nogalonate + S-Adenosyl-L-methionine <=> Methyl nogalonate + S-Adenosyl-L-homocysteine (R06675, EC 2.1.1.-)
Deoxynogalonate + Oxygen <=> Nogalonate + H2O (R09327, EC 1.13.12.22)

## Pathways
Biosynthesis of type II polyketide products (map01057)
Metabolic pathways (map01100)
Biosynthesis of secondary metabolites (map01110)

## Modules
Nogalavinone/aklavinone biosynthesis, deoxynogalonate/deoxyaklanonate => nogalavinone/aklavinone (M00781)

## Cross-references
PubChem: 582806
ChEBI: 31915
J-GLOBAL: J2.231.100J
